Tryptophan metabolism in Levilactobacillus brevis
Subsystem of Ankrah2021 - Genome scale metabolic model of Drosophila gut microbe Lactobacillus brevis (BioModels MODEL2002040005), a genome-scale metabolic model of Levilactobacillus brevis. It holds 1 reaction and 1 gene.

- 2-Oxoglutarate + L-Tryptophan <-> L-Glutamate + Indolepyruvate in the cytoplasm. AKGTA3 (EC 2.6.1.27), encoded by LbDm2_0218 or LbDm2_0218.